A drug

Properties
  Type: Peptide Monoclonal antibody
  Sequence: (Heavy chain) QITLKESGPT LVKPTQTLTL TCSFSGFSLS TSGVGVGWIR QPPGKALEWL ALIDWDDNKY HTTSLKTRLT ISKDTSKNQV VLTMTNMDPV DTATYYCARI PGFLRYRNRY YYYGMDVWGQ GTTVTVSSAS TKGPSVFPLA PSSKSTSGGT AALGCLVKDY FPEPVTVSWN SGALTSGVHT FPAVLQSSGL YSLSSVVTVP SSSLGTQTYI CNVNHKPSNT KVDKRVEPKS CDKTHTCPPC PAPELLGGPS VFLFPPKPKD TLMISRTPEV TCVVVDVSHE DPEVKFNWYV DGVEVHNAKT KPREEQYNST YRVVSVLTVL HQDWLNGKEY KCKVSNKALP APIEKTISKA KGQPREPQVY TLPPSRDELT KNQVSLTCLV KGFYPSDIAV EWESNGQPEN NYKTTPPVLD SDGSFFLYSK LTVDKSRWQQ GNVFSCSVMH EALHNHYTQK SLSLSPGK (Light chain) ELVLTQPPSV SAAPGQKVTI SCSGSSSNIG NNYVSWYQQL PGTAPKLLIY DNNKRPSGIP DRFSGSKSGT SATLGITGLQ TGDEADYYCG TWDSSLSAGV FGGGTELTVL GQPKAAPSVT LFPPSSEELQ ANKATLVCLI SDFYPGAVTV AWKADGSPVK AGVETTKPSK QSNNKYAASS YLSLTPEQWK SHRSYSCQVT HEGSTVEKTV APTECS (Disulfide bridge: H22-H97, H155-H211, H231-L215, H237-H'237, H240-H'240, H272-H332, H378-H436, H'22-H'97, H'155-H'211, H'231-L'215, H'272-H'332, H'378-H'436, L22-L89, L138-L197, L'22-L'89, L'138-L'197)

Efficacy
  Antiviral

Targets
  SARS-CoV-2 spike glycoprotein

Pathways of the targets
  Viral genome structure (ko03230)
  Virion - Coronavirus (ko03262)
  Coronavirus disease (ko05171)

Networks
  SARS coronavirus 2 (SARS-CoV-2) (nt06171)

Class
  Antiviral
  DG03174  Anti-SARS-CoV-2 agent

Name of this drug: Regdanvimab (INN)
KEGG drug D12241
Also called: Regkirona (TN)

Classification
  Anatomical Therapeutic Chemical (ATC) classification > J ANTIINFECTIVES FOR SYSTEMIC USE > J06 IMMUNE SERA AND IMMUNOGLOBULINS > J06B IMMUNOGLOBULINS > J06BD Antiviral monoclonal antibodies > J06BD06 Regdanvimab
  Drug groups > Antiviral > DG03174  Anti-SARS-CoV-2 agent
  Antimicrobials > Antivirals > Entry, fusion or uncoating inhibitor > Coronavirus spike protein
  New drug approvals in Europe [br08329.html] > European public assessment reports (EPAR) authorised medicine
  New drug approvals in the USA, Europe and Japan [br08328.html] > Approval dates by FDA, EMA and PMDA

Comment
  Treatment of adults with coronavirus disease 2019 (COVID-19)
  ATC code: J06BD06

Cross-references
  CAS: 2444308-95-4
  PubChem: 497620654
  » Japanese version   » Back
